Pathway figure: New Insights into Cancer Targeted Therapy: Nodal and Cripto-1 as Attractive Candidates
Paper: New Insights into Cancer Targeted Therapy: Nodal and Cripto-1 as Attractive Candidates. Paola Arboretto, et al. Int J Mol Sci. 2021 Aug;22(15):7838. PMC8345935, F1
Possible Homo sapiens genes, matched automatically to the figure's text: NODAL, SMAD2, SMAD3, SMAD4, APC, LRP6, LRP5, CTNNB1, GSK3B, SRC

Caption: Schematic representation of Nodal/CR-1 signaling pathway in cancer stem cells. CR-1 acts as a cofactor for Nodal to activate downstream SMADs effectors. In the absence of Nodal, CR-1 can also signal in a non-canonical pathway through Frizzled and LRP4/5 complex, activating β-catenin signaling. In addition, CR-1 interacts with Glypican-1 and GRP78, triggering PIK3/AKT activation by Src phosphorylation. In addition, the GPI-specific phospholipase D (GPI-PLD) is able to cleave CR-1, generating a biological active soluble form.
